# Vitamin C metabolism: reactions of human microbiome metabolites

Source: MiMeDB, the Microbial Metabolites Database

## Reactions (main precursor => main product)
2,3-Diketo-L-gulonate => L-Lyxonate; source VMH
2,3-Diketo-L-gulonate => L-Xylonic acid; source VMH